Organism: Homo sapiens
Source: OmniPath curated lncRNA targets

Targets, direction not stated (7):
- BAX (BCL2 associated X, apoptosis regulator): ncRDeathDB; PMID 25358633
- CASP3 (caspase 3): ncRDeathDB; PMID 25358633
- MAP1LC3B (microtubule associated protein 1 light chain 3 beta): ncRDeathDB; PMID 23295831
- MDM2 (MDM2 proto-oncogene): ncRDeathDB; PMID 24098911
- TAB1 (TGF-beta activated kinase 1 (MAP3K7) binding protein 1): ncRDeathDB; PMID 25201080
- TP53 (tumor protein p53): ncRDeathDB; PMID 22234798, 22393162, 24006224, 24098911, 24859196, 25201080, 25641194
- UHRF1 (ubiquitin like with PHD and ring finger domains 1): ncRDeathDB; PMID 25641194

lncRNA: MEG3 (maternally expressed 3)
